Organism: Homo sapiens

Regulation collected from pathway and interaction resources:
- PDGFRB (Platelet-derived growth factor receptor beta) acts on [this gene product] [PhosphoSite, iPTMnet; PMID 18373705, 23032722, 26919114]
- ATM (Serine-protein kinase ATM) acts on [this gene product] [PhosphoSite, SPIKE; PMID 21937706, 17525332]
- PRKCA (Protein kinase C alpha type) activates [this gene product] [HPRD, HPRD-phos, PhosphoPoint, PhosphoSite, SIGNOR, iPTMnet, phosphoELM; PMID 15221008, 20068231]
- CSF1R (Macrophage colony-stimulating factor 1 receptor) acts on [this gene product] [HPRD, PhosphoPoint; PMID 10597251]
- SRC (Proto-oncogene tyrosine-protein kinase Src) acts on [this gene product] [PhosphoSite, REACH; PMID 26919114]
- Transcription factors without a cited paper, each regulates transcription of [this gene product]: E2F1 [PAZAR, RegNetwork, TRED, DoRothEA confidence A]
- Phosphorylation at Ser5 by PRKCA [HPRD, KEA, PhosphoSite, SIGNOR, phosphoELM; PMID 15221008]
- Phosphorylation at Ser6 by PRKCA [HPRD, KEA, PhosphoSite, SIGNOR, phosphoELM; PMID 15221008, 20068231]
- Phosphorylation at Tyr225 by SRC [PhosphoSite, REACH; PMID 26919114]; PDGFRB [PhosphoSite]
- Phosphorylation at Ser307 by ATM [PhosphoSite]
- Phosphorylation at Ser312 by ATM [PhosphoSite]
- Phosphorylation at Ser314 by ATM [PhosphoSite]
- Binding partners, no direction known: THOC1 [HINT, IntAct, Lit-BM-17, SPIKE; PMID 19059247, 19165146, 23299939, 26496610, 33191911, 33961781, 37020021, 22365833, 15998806]; THOC7 [HINT, HPRD, IntAct, SPIKE; PMID 19059247, 26496610, 33191911, 37020021]

Intercellular roles and location: intracellular
NetPath pathways: Thymic stromal lymphopoietin (TSLP)

Target: THOC5
Identifier: Q13769
Protein name: THO complex subunit 5